RPUSD2: innate immunity interactions
Curated in InnateDB. Organism: Homo sapiens.

APP interacts with RPUSD2 (physical association). protein array, PMID 21832049